Quaternary Ammonium Compounds
Drosophila melanogaster, Comparative Toxicogenomics Database, MeSH D000644

Quaternary Ammonium Compounds analog binds to protein:
- Sh (PMID 12665608)
